Nsp9_protein_stable (SBML model, repository COVID-19-Causal-Reasoning/CovidPathways) (part 2 of 2)

Organism: Homo sapiens

- EDN1-homo_complex_nucleus (csa36): level 1 if sa1074 = 1 and sa1003 = 1; otherwise 0
   inputs: EDN1_nucleus (sa1074) (activates), EDN1_nucleus (sa1003) (activates)
   PMID 15568807
   PMID:15568807
- eifcomp_complex: level 1 if sa1424 = 1 and sa985 = 1; otherwise 0
   inputs: Nsp9_nucleus (activates), EIF4H (activates)
   PMID 32353859
   PMID:32353859
- COPS_complex_nucleus (csa40): level 1 if sa1090 = 1 and sa1089 = 1 and sa1087 = 1 and sa1086 = 1 and sa1088 = 1 and sa1091 = 1; otherwise 0
   inputs: COPS2 (activates), COPS4 (activates), COPS5 (activates), COPS6 (activates), COPS7A (activates), COPS8 (activates)
   PMID 16045761, PMID 19295130, PMID 26186194, PMID 28514442, PMID 27173435, PMID 22939629
   [COPS4]PMID:16045761, 19295130, 26186194, 28514442, 27173435, 22939629, 22863883, 26344197 [COPS5]PMID:19615732, 18850735, 16045761, 21145461, 19295130, 28514442, 27173435, 16624822, 23408908, 22939629, 22863883, 26344197, 10903862, 26976604 [COPS6] PMID:10903862, 26344197, 22863883, 22939629, 27173435, 28514442, 26186194, 19295130, 21145461, 16045761, 19615732 [COPS7A] PMID:19295130, 26186194, 26496610, 28514442, 12628923, 27833851, 22939629, 22863883, 26344197, 10903862 [COPS8] PMID:16045761, 26186194, 28514442, 27173435, 11967155, 22939629, 22863883, 26344197, 9707402
- EDN1-homo_complex_nucleus (csa42): level 1 if csa36 = 1 and sa1086 = 1; otherwise 0
   inputs: EDN1-homo_complex_nucleus (csa36) (activates), COPS6 (activates)
   PMID 16169070
   PMID:16169070
- EDN1-homo_complex_nucleus (csa43): level 1 if csa36 = 1 and sa1108 = 1; otherwise 0
   inputs: EDN1-homo_complex_nucleus (csa36) (activates), UBQLN4 (activates)
   PMID 16713569
   PMID:16713569
- EDN1-homo_complex_ER (csa39): level 1 if csa36 = 1; otherwise 0
   inputs: EDN1-homo_complex_nucleus (csa36) (activates)
   PMID 16713569
   PMID:16713569
- TAT-HIV_complex: level 1 if sa981 = 1 and sa1063 = 1; otherwise 0
   inputs: GTF2F2 (activates), TAT (activates)
   PMID 8934526
   PMID:8934526
- dcafcomp_complex: level 1 if sa1424 = 1 and sa983 = 1; otherwise 0
   inputs: Nsp9_nucleus (activates), DCAF7 (activates)
   PMID 32353859
   PMID:32353859
- SPARTcomp_complex: level 1 if sa970 = 1 and sa1071 = 1; otherwise 0
   inputs: SPART (activates), AIFM1 (activates)
   PMID 19765186
   PMID:19765186
- pathogen_complex: level 1 if sa1257 = 1 and a7c94 = 1 and sa1374 = 1 and sa1376 = 1 and sa1378 = 1; otherwise 0
   inputs: Nsp10_cytoplasm (sa1257) (activates), Nsp9_cytoplasm (a7c94) (activates), Nsp16 (activates), NEMF (activates), Nsp14_cytoplasm (activates)
   doi: 10.1101/2020.03.31.019216 doi: 10.1101/2020.04.17.047498 doi: 10.1101/2020.04.26.061705 doi: 10.1101/2020.06.17.156455
- HCTcomp_complex: level 1 if sa1228 = 1 and sa1237 = 1; otherwise 0
   inputs: CA12 (activates), Hydrochlorothiazide_drug (activates)
   PMID 19119014
   Pubmed:19119014
- FOCADcomp_complex: level 1 if sa1318 = 1 and sa1183 = 1 and sa997 = 1; otherwise 0
   inputs: FOCAD (activates), Nsp7_cytoplasm (sa1183) (activates), Nsp8 (activates)
   doi: 10.1101/2020.06.17.156455
- spartcomp_complex: level 1 if sa1428 = 1 and sa970 = 1; otherwise 0
   inputs: Nsp9_cytoplasm (sa1428) (activates), SPART (activates)
   PMID 32353859
   PMID:32353859
- RNArecognition_complex: level 1 if csa83 = 1 and sa1253 = 1; otherwise 0
   inputs: homodimer_complex (activates), ssRNAoligo_rna (activates)
   PMID 19153232
- mat2bcomp_complex: level 1 if a7c94 = 1 and sa962 = 1; otherwise 0
   inputs: Nsp9_cytoplasm (a7c94) (activates), MAT2B (activates)
   PMID 32353859
   10.1038/s41586-020-2286-9 PMID:32353859 Taxonomy ID:2697049
- SAdComp2_complex: level 1 if sa1122 = 1 and sa1146 = 1; otherwise 0
   inputs: MAT2A (activates), S-Adenosylmethionine_drug (activates)
   PMID 12660248, PMID 12023972, PMID 11596649
   PMID:12660248, 12023972, 11596649
- PTGScomp_complex: level 1 if sa1153 = 1; otherwise 0
   inputs: PTGS2 (activates)
   PMID 20724158, PMID 20166930, PMID 11752352, PMID 11398914, PMID 10693877, PMID 10555907
   PMID: 20724158, 20166930, 11752352, 11398914, 10693877,10555907, 10580458, 10566562, 10643177
- RHOA7comp_complex: level 1 if sa1430 = 1 and sa1305 = 1; otherwise 0
   inputs: Nsp7_cytoplasm (sa1430) (activates), RHOA (activates)
   PMID 32353859
   Pubmed:32353859
- MAT_complex: level 1 if sa1123 = 1 and sa1122 = 1 and sa962 = 1; otherwise 0
   inputs: MAT1A (activates), MAT2A (activates), MAT2B (activates)
   PMID 28514442, PMID 26186194, PMID 27548429, PMID 25416956, PMID 22863883, PMID 21516116
   [MAT1A] PMID:28514442, 26186194 [MAT2A] PMID:28514442, 27548429, 26186194, 25416956, 22863883, 21516116, 12671891
- NEC1_complex: level 1 if sa962 = 1; otherwise 0
   inputs: MAT2B (activates)
   PMID 25544563
   PMID:25544563
- AIFMFlaComp_complex: level 1 if sa1071 = 1; otherwise 0
   inputs: AIFM1 (activates)
   PMID 17016423, PMID 17139284, PMID 10592235
   PMID:17016423, 17139284, 10592235
- EDNRASitaComp_complex: level 1 if sa1116 = 1; otherwise 0
   inputs: EDNRA (activates)
   PMID 17472992, PMID 11752352, PMID 11849873, PMID 11728166, PMID 11447307, PMID 11704565
   PMID:17472992, 11752352, 11849873, 11728166, 11447307, 11704565, 10961375
- EDNRAmbComp_complex: level 1 if sa1116 = 1; otherwise 0
   inputs: EDNRA (activates)
   PMID 20811346, PMID 19920913, PMID 19601701, PMID 19389876
   PMID:20811346, 19920913, 19601701, 19389876
- EDNRAcetComp_complex: level 1 if sa1116 = 1; otherwise 0
   inputs: EDNRA (activates)
   PMID 10727528
   PMID:10727528
- EDNRMacComp_complex: level 1 if sa1116 = 1; otherwise 0
   inputs: EDNRA (activates)
   PMID 24261583, PMID 22862294, PMID 22458347
   PMID:24261583, 22862294, 22458347
- SPcomp_complex: level 1 if sa1337 = 1 and sa1340 = 1; otherwise 0
   inputs: SEPSECS (activates), Pyridoxal phosphate_simple_molecule (activates)
   PMID 17194211, PMID 11481605
   Pubmed:17194211 Pubmed:11481605
- MYCBPcomp_complex: level 1 if sa1184 = 1 and sa1219 = 1; otherwise 0
   inputs: Nsp12 (activates), MYCBP2 (activates)
   PMID 32353859
   PUBMED:32353859
- SBNOcomp_complex: level 1 if sa1184 = 1 and sa1195 = 1; otherwise 0
   inputs: Nsp12 (activates), SBNO1 (activates)
   PMID 32353859
   Pubmed:32353859
- s389_complex: level 1 if sa1184 = 1 and sa1198 = 1; otherwise 0
   inputs: Nsp12 (activates), BCKDK (activates)
   PMID 32353859
   Pubmed:32353859
- ADPcomp_complex: level 1 if sa1198 = 1 and sa1201 = 1; otherwise 0
   inputs: BCKDK (activates), ADP_simple_molecule (activates)
   PMID 17016423, PMID 17139284, PMID 10592235
   Pubmed:17016423 Pubmed:17139284 Pubmed:10592235
- dcafznf_complex: level 1 if sa964 = 1 and sa983 = 1; otherwise 0
   inputs: ZNF503 (activates), DCAF7 (activates)
   PMID 27705803
   PMID:27705803
- RBMcomp_complex: level 1 if sa1184 = 1 and sa1210 = 1; otherwise 0
   inputs: Nsp12 (activates), RBM41 (activates)
   PMID 32353859
   Pubmed:32353859
- ZNFcomp_complex: level 1 if sa1184 = 1 and sa1204 = 1; otherwise 0
   inputs: Nsp12 (activates), ZNF318 (activates)
   PMID 32353859
   Pubmed:32353859
- LARPcomp_complex: level 1 if sa1184 = 1 and sa1213 = 1; otherwise 0
   inputs: Nsp12 (activates), LARP4B  (activates)
   PMID 32353859
   PUBMED:32353859
- SRP54comp_complex: level 1 if sa997 = 1 and sa1369 = 1 and sa1372 = 1; otherwise 0
   inputs: Nsp8 (activates), SRP54 (activates), SRP19 (activates)
   PMID 32353859
   Pubmed:32353859
- ZC3H7Acomp_complex: level 1 if sa1184 = 1 and sa1216 = 1; otherwise 0
   inputs: Nsp12 (activates), ZC3H7A  (activates)
   PMID 32353859
   Pubmed:32353859
- SCARB1_complex: level 1 if sa1430 = 1 and sa1225 = 1; otherwise 0
   inputs: Nsp7_cytoplasm (sa1430) (activates), SCARB1 (activates)
   PMID 32353859
   Pubmed:32353859
- CA12comp_complex: level 1 if sa1183 = 1 and sa1228 = 1; otherwise 0
   inputs: Nsp7_cytoplasm (sa1183) (activates), CA12 (activates)
   doi: 10.1101/2020.06.17.156455
- ZonisamideComp_complex: level 1 if sa1228 = 1; otherwise 0
   inputs: CA12 (activates)
   PMID 19703035, PMID 18782051, PMID 18537527, PMID 17762320, PMID 17582922
   Pubmed:19703035 Pubmed:18782051 Pubmed:18537527 Pubmed:17762320 Pubmed:17582922
- EAcomp_complex: level 1 if sa1228 = 1; otherwise 0
   inputs: CA12 (activates)
   PMID 20185318
   Pubmed:20185318
- HFTcomp_complex: level 1 if sa1228 = 1; otherwise 0
   inputs: CA12 (activates)
   PMID 19119014
   Pubmed:19119014
- BZcomp_complex: level 1 if sa1228 = 1 and sa1244 = 1; otherwise 0
   inputs: CA12 (activates), Benzthiazide_drug (activates)
   PMID 19119014
   Pubmed:19119014
- AP2A2comp_complex: level 1 if sa1257 = 1 and sa1392 = 1; otherwise 0
   inputs: Nsp10_cytoplasm (sa1257) (activates), AP2A2 (activates)
   PMID 32353859
   Pubmed:32353859
- NspComp_complex: level 1 if sa997 = 1 and a7c94 = 1; otherwise 0
   inputs: Nsp8 (activates), Nsp9_cytoplasm (a7c94) (activates)
   PMID 14962394
   PMID:14962394
- NADHcomp_complex: level 1 if sa1260 = 1 and sa1264 = 1; otherwise 0
   inputs: CYB5R3 (activates), NADH_simple_molecule (activates)
   PMID 17341833, PMID 17401193, PMID 17040106, PMID 17082011, PMID 16814740
   Pubmed:17341833 Pubmed:17401193 Pubmed:17040106 Pubmed:17082011 Pubmed:16814740
- CYB5R3comp_complex: level 1 if sa1430 = 1 and sa1260 = 1; otherwise 0
   inputs: Nsp7_cytoplasm (sa1430) (activates), CYB5R3 (activates)
   PMID 32353859
   PMID: 32353859
- FADcomp_complex: level 1 if sa1260 = 1 and sa1269 = 1; otherwise 0
   inputs: CYB5R3 (activates), FAD_simple_molecule_Mitochondrion (sa1269) (activates)
   PMID 17016423, PMID 17139284, PMID 10592235
   Pubmed:17016423 Pubmed:17139284 Pubmed:10592235
- COMT_complex: level 1 if sa1430 = 1 and sa1277 = 1; otherwise 0
   inputs: Nsp7_cytoplasm (sa1430) (activates), COMT (activates)
   PMID 32353859
   Pubmed:32353859
- GDPcomp_complex: level 1 if sa1270 = 1 and sa1274 = 1; otherwise 0
   inputs: RALA (activates), GDP_simple_molecule (activates)
   PMID 10592235
   Pubmed:10592235
- RALAcomp_complex: level 1 if sa1430 = 1 and sa1270 = 1; otherwise 0
   inputs: Nsp7_cytoplasm (sa1430) (activates), RALA (activates)
   PMID 32353859
   PMID:32353859
- TCcomp_complex: level 1 if sa1277 = 1; otherwise 0
   inputs: COMT (activates)
   PMID 20502133, PMID 19503773, PMID 17063156, PMID 18046910, PMID 15697329, PMID 12538800
   Pubmed:20502133 Pubmed:19503773 Pubmed:17063156 Pubmed:18046910 Pubmed:15697329 Pubmed:12538800 Pubmed:11752352 Pubmed:11873938 Pubmed:10882160 Pubmed:9917075
- NCcomp_complex: level 1 if sa1277 = 1; otherwise 0
   inputs: COMT (activates)
   PMID 12876237, PMID 12538800, PMID 11752352, PMID 11939936, PMID 11873938, PMID 11440283
   Pubmed:12876237 Pubmed:12538800 Pubmed:11752352 Pubmed:11939936 Pubmed:11873938 Pubmed:11440283 Pubmed:10981253 Pubmed:10439935 Pubmed:9808337 Pubmed:10882160
- DCcomp_complex: level 1 if sa1277 = 1; otherwise 0
   inputs: COMT (activates)
   PMID 17016423, PMID 17139284, PMID 10592235
   Pubmed:17016423 Pubmed:17139284 Pubmed:10592235
- ACcomp_complex: level 1 if sa1277 = 1; otherwise 0
   inputs: COMT (activates)
   PMID 20196537, PMID 18486144
   Pubmed:20196537 Pubmed:18486144
- DNCcomp_complex: level 1 if sa1277 = 1; otherwise 0
   inputs: COMT (activates)
   PMID 10592235
   Pubmed:10592235
- MCcomp_complex: level 1 if sa1277 = 1; otherwise 0
   inputs: COMT (activates)
   PMID 1170911
   Pubmed:1170911
- RAB7comp_complex: level 1 if sa1430 = 1 and sa1300 = 1; otherwise 0
   inputs: Nsp7_cytoplasm (sa1430) (activates), RAB7A (activates)
   PMID 32353859
- RGcomp_complex_cytoplasm (csa99): level 1 if sa1300 = 1 and sa1274 = 1; otherwise 0
   inputs: RAB7A (activates), GDP_simple_molecule (activates)
   PMID 10592235
   Pubmed:10592235
- SScomp_complex: level 1 if sa1408 = 1 and sa1412 = 1; otherwise 0
   inputs: SIRT5 (activates), Suramin_drug (activates)
   PMID 17355872
- RGcomp_complex_cytoplasm (csa101): level 1 if sa1305 = 1 and sa1274 = 1; otherwise 0
   inputs: RHOA (activates), GDP_simple_molecule (activates)
   PMID 17016423, PMID 17139284, PMID 10592235
   Pubmed:17016423 Pubmed:17139284 Pubmed:10592235
- nek9comp_complex: level 1 if sa1424 = 1 and sa979 = 1; otherwise 0
   inputs: Nsp9_nucleus (activates), NEK9 (activates)
   PMID 32353859
   PMID:32353859
- MPHOSPHcomp_complex: level 1 if sa997 = 1 and sa1312 = 1; otherwise 0
   inputs: Nsp8 (activates), MPHOSPH10 (activates)
   PMID 32353859
   Pubmed:32353859
- ACSLcomp_complex: level 1 if sa1421 = 1 and sa1247 = 1; otherwise 0
   inputs: Nsp7_cytoplasm (sa1421) (activates), ACSL3 (activates)
   PMID 32353859
   Pubmed:32353859
- IMercomp_complex: level 1 if sa1395 = 1 and sa1402 = 1; otherwise 0
   inputs: IMPDH2 (activates), Mercaptopurine_drug (activates)
   PMID 18506437, PMID 11752352
   Pubmed:18506437 Pubmed:11752352
- MRPScomp_complex: level 1 if sa1325 = 1 and sa997 = 1 and sa1328 = 1; otherwise 0
   inputs: MRPS5 (activates), Nsp8 (activates), MRPS2 (activates)
   PMID 32353859
   Pubmed:32353859
- IRcomp_complex: level 1 if sa1395 = 1 and sa1405 = 1; otherwise 0
   inputs: IMPDH2 (activates), Ribavirin_drug (activates)
   PMID 17139284, PMID 17016423
   Pubmed:17016423 Pubmed:17139284
- SEPSECScomp_complex: level 1 if sa997 = 1 and sa1337 = 1; otherwise 0
   inputs: Nsp8 (activates), SEPSECS (activates)
   PMID 32353859
   Pubmed:32353859
- NOL10comp_complex: level 1 if sa997 = 1 and sa1343 = 1; otherwise 0
   inputs: Nsp8 (activates), NOL10 (activates)
   PMID 32353859
   Pubmed:32353859
- SRP72comp_complex: level 1 if sa1421 = 1 and sa1346 = 1; otherwise 0
   inputs: Nsp7_cytoplasm (sa1421) (activates), SRP72 (activates)
   PMID 32353859
   Pubmed:32353859
- NLcomp_complex: level 1 if sa1349 = 1 and sa1353 = 1; otherwise 0
   inputs: NARS2 (activates), L-Asparagine_simple_molecule (activates)
   PMID 16753178, PMID 12874385
   Pubmed:16753178 Pubmed:12874385 Formula: C4H8N2O3 | CAS: 70-47-3
- SIRT5comp_complex: level 1 if sa1378 = 1 and sa1408 = 1; otherwise 0
   inputs: Nsp14_cytoplasm (activates), SIRT5 (activates)
   PMID 32353859
   Pubmed:32353859
- AATFcomp_complex: level 1 if sa997 = 1 and sa1330 = 1; otherwise 0
   inputs: Nsp8 (activates), AATF (activates)
   PMID 32353859
   Pubmed:32353859
- INPDH2comp_complex: level 1 if sa1426 = 1 and sa1395 = 1; otherwise 0
   inputs: Nsp14_nucleus (activates), IMPDH2 (activates)
   PMID 32353859
   Pubmed:32353859
- DDX10comp_complex: level 1 if sa997 = 1 and sa1366 = 1; otherwise 0
   inputs: Nsp8 (activates), DDX10 (activates)
   PMID 32353859
   Pubmed:32353859
- TCFcomp_complex: level 1 if sa1184 = 1 and sa1207 = 1; otherwise 0
   inputs: Nsp12 (activates), TCF12 (activates)
   PMID 32353859
   Piubmed:32353859
- ERGIC1comp_complex: level 1 if sa1429 = 1 and sa1383 = 1; otherwise 0
   inputs: Nsp10_nucleus (activates), ERGIC1 (activates)
   PMID 32353859
   Pubmed:32353859
- GFERcomp_complex: level 1 if sa1422 = 1 and sa1386 = 1; otherwise 0
   inputs: Nsp10_cytoplasm (sa1422) (activates), GFER (activates)
   PMID 32353859
   Pubmed:32353859
- FGCOMP_complex: level 1 if sa1386 = 1 and sa1389 = 1; otherwise 0
   inputs: GFER (activates), FAD_simple_molecule_Mitochondrion (sa1389) (activates)
   PMID 10592235
   Pubmed:10592235
- AP2M1comp_complex: level 1 if sa1257 = 1 and sa1380 = 1; otherwise 0
   inputs: Nsp10_cytoplasm (sa1257) (activates), AP2M1 (activates)
   PMID 32353859
   Pubmed:32353859
- IMcomp_complex: level 1 if sa1395 = 1 and sa1398 = 1; otherwise 0
   inputs: IMPDH2 (activates), Mycophenolic acid_drug (activates)
   PMID 17496727
- NGDNcomp_complex: level 1 if sa997 = 1 and sa1358 = 1; otherwise 0
   inputs: Nsp8 (activates), NGDN (activates)
   PMID 32353859
   Pubmed:32353859
- CCDCcomp_complex: level 1 if sa997 = 1 and sa1315 = 1; otherwise 0
   inputs: Nsp8 (activates), CCDC86 (activates)
   PMID 32353859
   Pubmed:32353859
- MEPCEcomp_complex: level 1 if sa997 = 1 and sa1361 = 1 and sa1364 = 1; otherwise 0
   inputs: Nsp8 (activates), MEPCE (activates), LARP7 (activates)
   PMID 32353859, PMID 29845934, PMID 26725010, PMID 24778252, PMID 18483487, PMID 17643375
   PUBMED:32353859 Pubmed:29845934 Pubmed:26725010 Pubmed:24778252 Pubmed:18483487 Pubmed:17643375
- homodimer_complex: level 1 if a7c94 = 1; otherwise 0
   inputs: Nsp9_cytoplasm (a7c94) (activates)
   PMID 19153232
   https://pubmed.ncbi.nlm.nih.gov/19153232/
- NARS2comp_complex: level 1 if sa997 = 1 and sa1349 = 1; otherwise 0
   inputs: Nsp8 (activates), NARS2 (activates)
- ZNF250comp_complex: level 1 if sa1426 = 1 and sa1415 = 1; otherwise 0
   inputs: Nsp14_nucleus (activates), ZNF250 (activates)
- PEG10comp_complex: level 1 if sa1378 = 1 and sa1418 = 1; otherwise 0
   inputs: Nsp14_cytoplasm (activates), PEG10 (activates)
- EDN1_nucleus (sa1003): level 1 if sa1006 = 1; otherwise 0
   inputs: EDN1_rna (activates)
   PMID 20837776
   10.1096/fj.10-161612 PMID:20837776
- EDN1_rna: level 1 if sa983 = 1; otherwise 0
   inputs: DCAF7 (activates)
   PMID 27880803
   https://doi.org/10.1371/journal.pone.0166984 PMID:27880803
- EDN1_nucleus (sa1074): level 1 if sa1006 = 1; otherwise 0
   inputs: EDN1_rna (activates)
   PMID 20837776
   PMID:20837776